Putrescine biosynthesis via agmatine pathway in Pseudomonas syringae pv. syringae (strain B728a)

Class: Amine and polyamine biosynthesis

Sub-pathway: N-carbamoylputrescine from agmatine
Step 1 of 1: Agmatine deiminase, gene aguA (Psyr_4932), UniProt Q4ZLL3, EC 3.5.3.12
  agmatine + H2O = N-carbamoylputrescine + NH4(+) [RHEA:18037]
  Function: Mediates the hydrolysis of agmatine into N-carbamoylputrescine in the arginine decarboxylase (ADC) pathway of putrescine biosynthesis, a basic polyamine.
  Evidence for the pathway: by sequence model
